Target: COLQ
Organism: Homo sapiens
Identifier: Q9Y215
Protein name: Acetylcholinesterase collagenic tail peptide

Regulation collected from pathway and interaction resources:
MUSK (Muscle, skeletal receptor tyrosine-protein kinase) acts on COLQ [HPRD, PhosphoPoint; PMID 15159418]
FOXP3 (Forkhead box protein P3) regulates transcription of COLQ [HTRIdb; PMID 20554955]
Binding partners, no direction known: ACHE [HINT, HPRD, Lit-BM-17; PMID 15526038, 12609505]; BCHE [BioGRID, HPRD; PMID 10529218]

Intercellular roles and location: ecm, extracellular, secreted, transmembrane